Pathway: 1-deoxy-D-xylulose 5-phosphate biosynthesis
Organism: Bacillus cereus (strain AH187)

Class: Metabolic intermediate biosynthesis

Sub-pathway: 1-deoxy-D-xylulose 5-phosphate from D-glyceraldehyde 3-phosphate and pyruvate
Step 1 of 1: 1-deoxy-D-xylulose-5-phosphate synthase, gene dxs (BCAH187_A4307), UniProt B7HNU0, EC 2.2.1.7
  D-glyceraldehyde 3-phosphate + pyruvate + H(+) = 1-deoxy-D-xylulose 5-phosphate + CO2 [RHEA:12605]
  Cofactors: Mg(2+), thiamine diphosphate
  Evidence for the pathway: by sequence model
